dolabradiene synthase
Rhea reaction RHEA:58160

Enzyme classification: EC 4.2.3.196, dolabradiene synthase
Equation: ent-copalyl diphosphate = dolabradiene + diphosphate
Left side:
- ent-copalyl diphosphate [5β,9α,10α-labda-8(20),13-dien-15-yl diphosphate(3−)]: CHEBI:58553; formula C20H33O7P2, charge -3; SMILES C=C1CC[C@@H]2C(C)(C)CCC[C@@]2(C)[C@@H]1CC/C(C)=C/COP(=O)([O-])OP(=O)([O-])[O-]
Right side:
- dolabradiene: CHEBI:141822; formula C20H32, charge 0; SMILES C=C[C@@]1(C)CC[C@]2(C)[C@H](CC[C@]3(C)C(=C)CCC[C@@H]23)C1
- diphosphate [diphosphate(3−)]: CHEBI:33019; formula HO7P2, charge -3; SMILES O=P([O-])([O-])OP(=O)([O-])O
Reaction SMILES (left to right): [H][C@]12CCC(=C)[C@@H](CC/C(C)=C/COP(=O)([O-])OP(=O)([O-])[O-])[C@]1(C)CCCC2(C)C>>[H][C@]12CC[C@]3(C)C(=C)CCC[C@@]3([H])[C@]1(C)CC[C@](C)(C=C)C2.O=P([O-])([O-])OP(=O)([O-])O
Status: approved, chemically balanced.
Cross-references: MetaCyc RXN-19635; KEGG R12258

Enzymes curated in Swiss-Prot (1 proteins, 1 organisms):
- Zea mays (Maize): KSL4, Dolabradiene synthase KSL4, chloroplastic (A0A1D6KUI6; physiological direction left-to-right; experimental; PMID:29475898)

Literature: PMID:29475898
